UMP biosynthesis via salvage pathway in Lacticaseibacillus casei (strain BL23) (Lactobacillus casei)

Class: Pyrimidine metabolism

Sub-pathway: UMP from uracil
Step 1 of 1: Uracil phosphoribosyltransferase, gene upp (LCABL_13810), UniProt B3WDL1, EC 2.4.2.9
  UMP + diphosphate = 5-phospho-alpha-D-ribose 1-diphosphate + uracil [RHEA:13017]
  Cofactors: Mg(2+)
  Regulation: Allosterically activated by GTP.
  Function: Catalyzes the conversion of uracil and 5-phospho-alpha-D-ribose 1-diphosphate (PRPP) to UMP and diphosphate.
  Evidence for the pathway: by sequence model
